Relations of Homo sapiens DPM3 in Comparative Toxicogenomics Database, through Pathway Commons
Pathway Commons computed the links between genes from records about chemicals. Many just mean that two genes share a chemical or a treatment in the cited papers.

DPM3 has its expression controlled by NOG [PMID 27188386].
DPM3 is affected by 17beta-estradiol [PMID 23019147]; Bisphenol B [PMID 34186270]; Lactic Acid [PMID 30851411]; acrylamide [PMID 28959563, 32763439]; aflatoxin B1 [PMID 27153756]; benzo[a]pyrene [PMID 27901495]; bis(2-ethylhexyl) phthalate [PMID 19850644, 28412506]; bisphenol A [PMID 21786754, 30903817, 37567409]; bisphenol F [PMID 34186270]; chloroacetaldehyde [PMID 25596134]; cidofovir anhydrous [PMID 25596134]; cisplatin [PMID 25596134]; clodronic acid [PMID 25596134]; cobalt dichloride [PMID 19376846]; copper(II) sulfate [PMID 19549813]; cyclosporin A [PMID 20106945, 25562108, 25596134]; dexamethasone [PMID 25047013]; diethylstilbestrol [PMID 36621641]; dimethylarsinous acid [PMID 23487506]; dioxygen [PMID 25596134]; dorsomorphin [PMID 27188386]; doxorubicin [PMID 29803840]; ifosfamide [PMID 25596134]; ivermectin [PMID 32959892]; menadione [PMID 20044591].
DPM3 is affected by methylmercury chloride [PMID 28001369]; quercetin [PMID 21632981]; sodium arsenite [PMID 34032870]; sunitinib [PMID 31533062]; trichostatin A [PMID 26272509, 27188386]; urethane [PMID 28818685]; valproic acid [PMID 23179753].